# terephthalate 1,2-dioxygenase oxygenase component alpha subunit
KEGG ortholog K18074
Symbol: tphA2
EC: 1.14.12.15

Reactions catalysed:
Terephthalate + Oxygen + NADH + H+ <=> (3S,4R)-3,4-Dihydroxycyclohexa-1,5-diene-1,4-dicarboxylate + NAD+ (R05148)

Pathways:
Polycyclic aromatic hydrocarbon degradation (map00624)
Metabolic pathways (map01100)
Microbial metabolism in diverse environments (map01120)
Degradation of aromatic compounds (map01220)

Modules:
Terephthalate degradation, terephthalate => 3,4-dihydroxybenzoate (M00624)

Functional classification:
Enzymes > 1. Oxidoreductases > 1.14  Acting on paired donors, with incorporation or reduction of molecular oxygen > 1.14.12  With NADH or NADPH as one donor, and incorporation of two atoms of oxygen into the other donor > 1.14.12.15  terephthalate 1,2-dioxygenase
Dioxygenases [br01602.html] > Dioxygenases in aromatic ring cleavage

Cross-references:
GO: 0018628

References:
Schlafli HR et al. Terephthalate 1,2-dioxygenase system from Comamonas testosteroni T-2: purification and some properties of the oxygenase component. J Bacteriol 176:6644-52 (1994) PMID:7961417
Fukuhara Y et al. Enzymatic properties of terephthalate 1,2-dioxygenase of Comamonas sp. strain E6. Biosci Biotechnol Biochem 72:2335-41 (2008) doi:10.1271/bbb.80236
